Erythronate-4-phosphate dehydrogenase (gene PDXB, UniProt Q5PCV8, HMDBP13003)

Organism: Salmonella enterica subsp. enterica serovar Paratyphi A str. ATCC 9150
EC: 1.1.1.290
Specific function: Catalyzes the oxidation of erythronate-4-phosphate to 3-hydroxy-2-oxo-4-phosphonooxybutanoate.
Domains: 2-Hacid_dh (PF00389), 2-Hacid_dh_C (PF02826), DUF3410 (PF11890)

Associated metabolites:
D-Erythrose

Pathways:
Biosynthesis of cofactors (map01240); pyridoxine 5'-phosphate biosynthesis; Vitamin B6 metabolism (map00750)

Gene Ontology:
Biological process: pyridoxine biosynthetic process
Cellular component: cytoplasm
Molecular function: NAD binding; protein dimerization activity; 4-phosphoerythronate dehydrogenase activity

References:
PMID 15531882